# UBE2E2
Organism: Homo sapiens

Complexes listed under this subunit:
- UBE2E2 x3 [PDB; PDB:1y6l]
- UBE2E2 x2, RLIM x2 [PDB; PDB:6w9a]